A biochemical reaction

## Equation
(S)-3-Hydroxyhexadecanoyl-CoA + NAD+ <=> 3-Oxopalmitoyl-CoA + NADH + H+

## Compounds
* NAD+ (C00003, C21H28N7O14P2)
* NADH (C00004, C21H29N7O14P2)
* H+ (C00080, H)
* (S)-3-Hydroxyhexadecanoyl-CoA (C05258, C37H66N7O18P3S)
* 3-Oxopalmitoyl-CoA (C05259, C37H64N7O18P3S)

## Substrate-product pairs
* NAD+ / NADH (RC00001)
* (S)-3-Hydroxyhexadecanoyl-CoA / 3-Oxopalmitoyl-CoA (RC00029)

## Pathways
* Fatty acid elongation (map00062)
* Fatty acid degradation (map00071)
* Metabolic pathways (map01100)
* Fatty acid metabolism (map01212)

## Modules
* Fatty acid elongation in mitochondria (M00085)
* beta-Oxidation (M00087)

This reaction is (S)-3-hydroxyhexadecanoyl-CoA:NAD+ oxidoreductase.
KEGG reaction R04737

## Enzymes
* long-chain-3-hydroxyacyl-CoA dehydrogenase (EC 1.1.1.211)
* 3-hydroxyacyl-CoA dehydrogenase (EC 1.1.1.35)

## Orthologs
* 3-hydroxyacyl-CoA dehydrogenase (HADH, K00022): human HADH
* 3-hydroxyacyl-CoA dehydrogenase / enoyl-CoA hydratase / 3-hydroxybutyryl-CoA epimerase (fadJ, K01782): E. coli fadJ
* 3-hydroxyacyl-CoA dehydrogenase / enoyl-CoA hydratase / 3-hydroxybutyryl-CoA epimerase / enoyl-CoA isomerase (fadB, K01825): E. coli fadB
* enoyl-CoA hydratase / 3-hydroxyacyl-CoA dehydrogenase / 3,2-trans-enoyl-CoA isomerase (EHHADH, K07514): human EHHADH
* enoyl-CoA hydratase / long-chain 3-hydroxyacyl-CoA dehydrogenase (HADHA, K07515): human HADHA
* 3-hydroxyacyl-CoA dehydrogenase (fadN, K07516)
* enoyl-CoA hydratase/3-hydroxyacyl-CoA dehydrogenase (MFP2, K10527): Arabidopsis MFP2, AIM1

## Cross-references
* RHEA: 31162
